# Ethoprophos
KEGG compound C18687

Properties:
* Formula: C8H19O2PS2
* Exact mass: 242.0564
* Mol weight: 242.34

Classification:
* Pesticides > Pesticides > Insecticides > Organophosphorus insecticides

Cross-references:
* CAS: 13194-48-4
* PubChem: 124489361
